Organism: Homo sapiens
Source: DisGeNet, disease

Members (18):
1. ADM, CAT, CCK, EGF, EPO, GHRL, IAPP, IL1B, LEP, MMP9, NOS2, NOS3, NRG1, PTGS1, PTGS2, TNF, VEGFA, VGF

Category: Gastric ulcer